Reaction: H2O + 3'-NADP+ <-> Nicotinamide + ADPribose 3'-phosphate (SABIO-RK)

Oryctolagus cuniculus: NAD(P)+ nucleosidase (EC 3.2.2.6). Source: Purification and characterization of a pyridine nucleotide glycohydrolase from rabbit spleen (PMID 2613697).
  3'-NADP+ + H2O => Nicotinamide + ADPribose 3'-phosphate; tissue spleen; rate law Michaelis-Menten; pH 6.5, 39 °C; concentration(unknown compound) 0.0037 mg/ml, concentration(3'-NADP+) 0 to 0.004 M, Vmax/Km(3'-NADP+) 0.3083 l g^-1 s^-1, Km(3'-NADP+) 0.00034 M, Vmax 0.000105 mol s^-1 g^-1